EC 3.1.1.8, cholinesterase (SABIO-RK enzyme)
Other names: acylcholine acylhydrolase; pseudocholinesterase; butyrylcholine esterase; non-specific cholinesterase; choline esterase II (unspecific); benzoylcholinesterase; choline esterase; butyrylcholinesterase; propionylcholinesterase; anticholineesterase; BtChoEase
Class: Hydrolases > Acting on ester bonds > Carboxylic ester hydrolases

Reactions measured:
- H2O + Acylcholine <-> Carboxylate + Choline
- H2O + Acetylthiocholine <-> Acetate + Thiocholine
- H2O + Propionylthiocholine <-> Propanoate + Thiocholine
- H2O + Butyrylthiocholine <-> Butanoate + Thiocholine
- H2O + trans-Permethrin <-> 3-Phenoxybenzyl alcohol + trans-Dichlorochrysanthemic acid